Pathway figure: Wnt/Beta-catenin signaling pathway
Paper: Restoring Wnt/β-catenin signaling is a promising therapeutic strategy for Alzheimer’s disease. Lin Jia, et al. Mol Brain. 2019;12:104. PMC6894260, F1
Automatic matches of the figure's words to Homo sapiens gene names (unchecked): LRP6, LRP5, LGR4, CTNNB1, RNF43, ZNRF3, APC, DKK1
Automatic matches of the figure's words to Mus musculus gene names (unchecked): Lrp6, Lrp5, Lgr4, Ctnnb1, Rnf43, Znrf3, Apc, Dkk1

Caption: The Wnt/β-catenin signaling pathway. a When Wnt proteins bind to LRP5/6 and FZD, the phosphorylation and degradation of β-catenin is blocked, resulting in stabilization, accumulation and nuclear translocation of β-catenin and subsequent activation of the pathway. b When Wnt binding to receptors is blocked by Wnt antagonist Dkk1, SOST and sFRP, β-catenin is phosphorylated by Ck1 and GSK3β, and subsequently degraded by the 26S proteasome. Wnt receptor Fzd and Wnt co-receptor LRP5/6 are positively regulated by Rspo proteins and their receptors LGR4, LGR5 and LGR6, and negatively regulated by E3 ubiquitin ligases RNF43 and ZNRF3 at the cell surface
